Polypeptide chain elongation in Bartonella henselae (strain ATCC 49882 / DSM 28221 / CCUG 30454 / Houston 1) (Rochalimaea henselae)

Class: Protein biosynthesis

Member: Elongation factor P, gene efp (BH15020), UniProt Q6G1Z7
  Location: Cytoplasm
  Function: Involved in peptide bond synthesis. Stimulates efficient translation and peptide-bond synthesis on native or reconstituted 70S ribosomes in vitro. Probably functions indirectly by altering the affinity of the ribosome for aminoacyl-tRNA, thus increasing their reactivity as acceptors for peptidyl transferase.
  Evidence for the pathway: by sequence model
